NrtR regulon
Mycobacterium abscessus ATCC 19977, RegPrecise 3

Biological process: NAD biosynthesis
Effector: Adenosine diphosphate ribose
Regulator family: NrtR
Regulator locus tag: MAB_2675
Regulog: NrtR - Mycobacteriaceae
Regulator type: Transcription factor
Regulation mode: repressor
Size: 4 genes in 2 operons
Method: comparative genomics reconstruction; positions are relative to the first gene's start codon

Regulated operons:
Operon nrtR
  Site: GTTTTCGACTTATGATCGAAAAC at -23 (score 7.1)
  nrtR (MAB_2675): Nudix-related transcriptional regulator NrtR
Operon nadA-nadB-nadC
  Site: GTTTTCGATCATAAGTCGAAAAC at -82 (score 7.1)
  nadA (MAB_2674c): Quinolinate synthetase (EC 4.1.99.-)
  nadB (MAB_2673c): L-aspartate oxidase (EC 1.4.3.16)
  nadC (MAB_2672c): Quinolinate phosphoribosyltransferase [decarboxylating] (EC 2.4.2.19)
